amino acid APC family transporter (PA0220)

Organism: Pseudomonas aeruginosa PAO1
Location: Cytoplasmic Membrane
General function: amino acid transmembrane transport, histamine uptake
Specific function: amino acid transmembrane transporter activity

Gene Ontology
Component: membrane
Function: amino acid transmembrane transporter activity
Process: amino acid transmembrane transport; histamine uptake